# Nr1i3 (nuclear receptor subfamily 1, group I, member 3)

Organism: Mus musculus
Source: TRRUST v2
Content: regulatory links found by sentence-based text mining and checked by hand

Activated targets (3):
- Akr1b7 (aldo-keto reductase family 1, member B7): PMID 19542321
- Cyp3a11 (cytochrome P450, family 3, subfamily a, polypeptide 11): PMID 11114890
- Mcl1 (myeloid cell leukemia sequence 1): PMID 16799968

Repressed targets (3):
- Atp6v1e1 (ATPase, H+ transporting, lysosomal V1 subunit E1): PMID 21768169
- Cpt1a (carnitine palmitoyltransferase 1a, liver): PMID 12464260
- Pck1 (phosphoenolpyruvate carboxykinase 1, cytosolic): PMID 12464260

Targets, direction not stated (6):
- Cyp7a1 (cytochrome P450, family 7, subfamily a, polypeptide 1): PMID 16492670
- Ppig (peptidyl-prolyl isomerase G (cyclophilin G)): PMID 12464260
- Cyp2b10 (cytochrome P450, family 2, subfamily b, polypeptide 10): PMID 12571232, 25542016
- Sqle (squalene epoxidase): PMID 12464260
- Thrsp (thyroid hormone responsive): PMID 20185760
- Ppara (peroxisome proliferator activated receptor alpha): PMID 19708687
